Pathway: L-histidine biosynthesis
Organism: Leptospira borgpetersenii serovar Hardjo-bovis (strain JB197)

Class: Amino-acid biosynthesis

Sub-pathway: L-histidine from 5-phospho-alpha-D-ribose 1-diphosphate
Step 1 of 9: ATP phosphoribosyltransferase, gene hisG (LBJ_0938), UniProt Q04U38, EC 2.4.2.17
  1-(5-phospho-beta-D-ribosyl)-ATP + diphosphate = 5-phospho-alpha-D-ribose 1-diphosphate + ATP [RHEA:18473]
  Location: Cytoplasm
  Evidence for the pathway: by sequence model
Step 2 of 9: Phosphoribosyl-ATP pyrophosphatase, gene hisE (LBJ_0473), UniProt Q04V97, EC 3.6.1.31
  1-(5-phospho-beta-D-ribosyl)-ATP + H2O = 1-(5-phospho-beta-D-ribosyl)-5'-AMP + diphosphate + H(+) [RHEA:22828]
  Location: Cytoplasm
  Evidence for the pathway: by sequence model
Step 4 of 9: 1-(5-phosphoribosyl)-5-[(5-phosphoribosylamino)methylideneamino] imidazole-4-carboxamide isomerase, gene hisA (LBJ_0103), UniProt Q04W72, EC 5.3.1.16
  1-(5-phospho-beta-D-ribosyl)-5-[(5-phospho-beta-D-ribosylamino)methylideneamino]imidazole-4-carboxamide = 5-[(5-phospho-1-deoxy-D-ribulos-1-ylimino)methylamino]-1-(5-phospho-beta-D-ribosyl)imidazole-4-carboxamide [RHEA:15469]
  Location: Cytoplasm
  Evidence for the pathway: by sequence model
Step 5 of 9: Imidazole glycerol phosphate synthase subunit HisF, gene hisF (LBJ_1659), UniProt Q04SA6, EC 4.3.2.10
  5-[(5-phospho-1-deoxy-D-ribulos-1-ylimino)methylamino]-1-(5-phospho-beta-D-ribosyl)imidazole-4-carboxamide + L-glutamine = D-erythro-1-(imidazol-4-yl)glycerol 3-phosphate + 5-amino-1-(5-phospho-beta-D-ribosyl)imidazole-4-carboxamide + L-glutamate + H(+) [RHEA:24793]
  Location: Cytoplasm
  Function: IGPS catalyzes the conversion of PRFAR and glutamine to IGP, AICAR and glutamate. The HisF subunit catalyzes the cyclization activity that produces IGP and AICAR from PRFAR using the ammonia provided by the HisH subunit.
  Evidence for the pathway: by sequence model
Step 6 of 9: Imidazoleglycerol-phosphate dehydratase, gene hisB (LBJ_0101), UniProt Q04W74, EC 4.2.1.19
  D-erythro-1-(imidazol-4-yl)glycerol 3-phosphate = 3-(imidazol-4-yl)-2-oxopropyl phosphate + H2O [RHEA:11040]
  Location: Cytoplasm
  Evidence for the pathway: by sequence model
Step 7 of 9: Histidinol-phosphate aminotransferase, gene hisC (LBJ_2219), UniProt Q04QW8, EC 2.6.1.9
  L-histidinol phosphate + 2-oxoglutarate = 3-(imidazol-4-yl)-2-oxopropyl phosphate + L-glutamate [RHEA:23744]
  Cofactors: pyridoxal 5'-phosphate
  Evidence for the pathway: by sequence model
